L-histidine biosynthesis in Bacillus cereus (strain ATCC 10987 / NRS 248)

Class: Amino-acid biosynthesis

Sub-pathway: L-histidine from 5-phospho-alpha-D-ribose 1-diphosphate
Step 1 of 9: ATP phosphoribosyltransferase, gene hisG (BCE_1525), UniProt P62366, EC 2.4.2.17
  1-(5-phospho-beta-D-ribosyl)-ATP + diphosphate = 5-phospho-alpha-D-ribose 1-diphosphate + ATP [RHEA:18473]
  Location: Cytoplasm
  Function: Catalyzes the condensation of ATP and 5-phosphoribose 1-diphosphate to form N'-(5'-phosphoribosyl)-ATP (PR-ATP). Has a crucial role in the pathway because the rate of histidine biosynthesis seems to be controlled primarily by regulation of HisG enzymatic activity.
  Evidence for the pathway: by sequence model
Step 1 of 9: ATP phosphoribosyltransferase regulatory subunit, gene hisZ (BCE_1524), UniProt P62358
  Location: Cytoplasm
  Function: Required for the first step of histidine biosynthesis. May allow the feedback regulation of ATP phosphoribosyltransferase activity by histidine.
  Evidence for the pathway: by sequence model
Step 2 of 9: Phosphoribosyl-ATP pyrophosphatase, gene hisE (BCE_1532), UniProt P62346, EC 3.6.1.31
  1-(5-phospho-beta-D-ribosyl)-ATP + H2O = 1-(5-phospho-beta-D-ribosyl)-5'-AMP + diphosphate + H(+) [RHEA:22828]
  Location: Cytoplasm
  Evidence for the pathway: by sequence model
Step 3 of 9: Phosphoribosyl-AMP cyclohydrolase, gene hisI (BCE_1531), UniProt P62393, EC 3.5.4.19
  1-(5-phospho-beta-D-ribosyl)-5'-AMP + H2O = 1-(5-phospho-beta-D-ribosyl)-5-[(5-phospho-beta-D-ribosylamino)methylideneamino]imidazole-4-carboxamide [RHEA:20049]
  Cofactors: Mg(2+), Zn(2+)
  Location: Cytoplasm
  Evidence for the pathway: by sequence model
Step 4 of 9: 1-(5-phosphoribosyl)-5-[(5-phosphoribosylamino)methylideneamino] imidazole-4-carboxamide isomerase, gene hisA (BCE_1529), UniProt P62352, EC 5.3.1.16
  1-(5-phospho-beta-D-ribosyl)-5-[(5-phospho-beta-D-ribosylamino)methylideneamino]imidazole-4-carboxamide = 5-[(5-phospho-1-deoxy-D-ribulos-1-ylimino)methylamino]-1-(5-phospho-beta-D-ribosyl)imidazole-4-carboxamide [RHEA:15469]
  Location: Cytoplasm
  Evidence for the pathway: by sequence model
Step 5 of 9: Imidazole glycerol phosphate synthase subunit HisF, gene hisF (BCE_1530), UniProt P62449, EC 4.3.2.10
  5-[(5-phospho-1-deoxy-D-ribulos-1-ylimino)methylamino]-1-(5-phospho-beta-D-ribosyl)imidazole-4-carboxamide + L-glutamine = D-erythro-1-(imidazol-4-yl)glycerol 3-phosphate + 5-amino-1-(5-phospho-beta-D-ribosyl)imidazole-4-carboxamide + L-glutamate + H(+) [RHEA:24793]
  Location: Cytoplasm
  Evidence for the pathway: by sequence model
Step 5 of 9: Imidazole glycerol phosphate synthase subunit HisH, gene hisH (BCE_1528), UniProt P61778, EC 4.3.2.10, 3.5.1.2
  5-[(5-phospho-1-deoxy-D-ribulos-1-ylimino)methylamino]-1-(5-phospho-beta-D-ribosyl)imidazole-4-carboxamide + L-glutamine = D-erythro-1-(imidazol-4-yl)glycerol 3-phosphate + 5-amino-1-(5-phospho-beta-D-ribosyl)imidazole-4-carboxamide + L-glutamate + H(+) [RHEA:24793]
  L-glutamine + H2O = L-glutamate + NH4(+) [RHEA:15889]
  Location: Cytoplasm
  Evidence for the pathway: by sequence model
Step 6 of 9: Imidazoleglycerol-phosphate dehydratase, gene hisB (BCE_1527), UniProt P61658, EC 4.2.1.19
  D-erythro-1-(imidazol-4-yl)glycerol 3-phosphate = 3-(imidazol-4-yl)-2-oxopropyl phosphate + H2O [RHEA:11040]
  Location: Cytoplasm
  Evidence for the pathway: by sequence model
Step 7 of 9: Histidinol-phosphate aminotransferase 1, gene hisC1 (BCE_1645), UniProt Q73AX7, EC 2.6.1.9
  L-histidinol phosphate + 2-oxoglutarate = 3-(imidazol-4-yl)-2-oxopropyl phosphate + L-glutamate [RHEA:23744]
  Cofactors: pyridoxal 5'-phosphate
  Evidence for the pathway: by sequence model
Step 7 of 9: Histidinol-phosphate aminotransferase 2, gene hisC2 (BCE_2996), UniProt Q736A5, EC 2.6.1.9
  L-histidinol phosphate + 2-oxoglutarate = 3-(imidazol-4-yl)-2-oxopropyl phosphate + L-glutamate [RHEA:23744]
  Cofactors: pyridoxal 5'-phosphate
  Evidence for the pathway: by sequence model
Step 9 of 9: Histidinol dehydrogenase, gene hisD (BCE_1526), UniProt P62456, EC 1.1.1.23
  L-histidinol + 2 NAD(+) + H2O = L-histidine + 2 NADH + 3 H(+) [RHEA:20641]
  Cofactors: Zn(2+)
  Evidence for the pathway: by sequence model
